dibenzo(a,l)pyrene diol epoxide
Homo sapiens, Comparative Toxicogenomics Database, MeSH C121930

Dibenzo(a,l)pyrene diol epoxide affects the phosphorylation of protein:
- H2AX (PMID 18848825)

Interactions in context:
- [Hydrogen Peroxide co-treated with dibenzo(a,l)pyrene diol epoxide] results in increased phosphorylation of H2AX protein (PMID 18848825)
